Repin1 (MGI:MGI:1889817)
Organism: Mus musculus
Type: Gene Ontology causal activity model

Annotated activities:
- Repin1 acts causally upstream of or within positive regulation of D-glucose import across plasma membrane [mutant phenotype: PMID 20727851]
- Repin1 acts causally upstream of or within regulation of fatty acid transport [mutant phenotype: PMID 20727851]
Other statements:
- Repin1 (located in cytosol) [direct assay: PMID 20727851]
- Repin1 (located in cytosolic ribosome) [direct assay: PMID 20727851]
- Repin1 (located in lipid droplet) [direct assay: PMID 20727851]
- Repin1 (located in nuclear membrane) [direct assay: PMID 20727851]